RCL1: pathway-derived functional interactions
Reactome functional interaction network. Organism: Homo sapiens.

- RCL1 is acted on by [activation, catalysis] EXOSC10, EXOSC5, MTREX, XRN2.
- RCL1 is acted on by [activation, same complex, shared input] FCF1, HEATR1, NOL11, NOL6, RPS14, RPS2, RPS6, RPS7, RPS9, RRP36, RRP7A, UTP15, UTP18, UTP4, WDR43, WDR75.
- RCL1 is acted on by [activation] BOP1, FTSJ3, NCL, NIP7, NOL12, RBM28, RPS11, RPS13, RPS15A, RPS16, RPS23, RPS24, RPS27, RPS27L, RPS28, RPS3A, RPS5, RPS8, RRP1.
- RCL1 is acted on by [catalysis] C1D, EXOSC1, EXOSC2, EXOSC3, EXOSC4, EXOSC6, EXOSC7, EXOSC8, EXOSC9, MPHOSPH6.
- RCL1 is functionally linked, without direction, to [same complex] BMS1, DCAF13, DDX47, DDX49, DDX52, DHX37, EMG1, FBL, IMP3, IMP4, KRR1, MPHOSPH10, NOC4L, NOP14, NOP56, NOP58, PDCD11, PWP2, RRP9, SNU13, TBL3, UTP11, UTP14A, UTP20, UTP25, UTP3, UTP6, WDR3, WDR36, WDR46.